PTS system N-acetylglucosamine-specific EIICBA component (nagE, b0679, UniProt P09323); also called EIICBA-Nag, EII-Nag, N-acetylglucosamine permease IIC component, PTS system N-acetylglucosamine-specific EIIC component, N-acetylglucosamine-specific phosphotransferase enzyme IIB component, PTS system N-acetylglucosamine-specific EIIB component, N-acetylglucosamine-specific phosphotransferase enzyme IIA component, PTS system N-acetylglucosamine-specific EIIA component

Organism: Escherichia coli K-12 MG1655
EC: 2.7.1.193
Location: Cell inner membrane; Multi-pass membrane protein
General function: Involved in protein-N(PI)-phosphohistidine-sugar phosphotransferase activity
Specific function: The phosphoenolpyruvate-dependent sugar phosphotransferase system (sugar PTS), a major carbohydrate active -transport system, catalyzes the phosphorylation of incoming sugar substrates concomitantly with their translocation across the cell membrane. This system is involved in N-acetylglucosamine transport

Reactions
Protein EIIB N(pi)-phospho-L-histidine/cysteine + Sucrose => protein EIIB + sugar phosphate (PMID 22102590)
Protein N(pi)-phospho-L-histidine + Sugar <=> Protein histidine + Sugar phosphate (R03076)
Protein N(pi)-phospho-L-histidine + N-Acetyl-D-glucosamine <=> Protein histidine + N-Acetyl-D-Glucosamine 6-Phosphate
N-Acetyl-D-glucosamine + HPr - phosphorylated + N-Acetylglucosamine => N-Acetyl-D-Glucosamine 6-Phosphate + HPr
Protein EIIA N(pi)-phospho-L-histidine + protein EIIB => protein EIIA + protein EIIB N(pi)-phospho-L-histidine/cysteine

Pathways
Amino sugar and nucleotide sugar metabolism I (PW000886); Amino sugar and nucleotide sugar metabolism II (PW000887); Amino sugar and nucleotide sugar metabolism III (PW000895); Galactose metabolism (PW000821); Starch and sucrose metabolism (PW000941); inner membrane transport (PW000786)

Metabolites
N-Acetyl-D-glucosamine; N-Acetyl-D-Glucosamine 6-Phosphate; N-Acetylglucosamine; Phosphoenolpyruvic acid; Pyruvic acid; Sucrose

Gene Ontology
Component: cell part; integral to membrane; intrinsic to membrane; membrane; membrane part; organelle inner membrane; organelle membrane
Function: carbohydrate transmembrane transporter activity; cation transmembrane transporter activity; cation:sugar symporter activity; ion transmembrane transporter activity; protein-N(PI)-phosphohistidine-sugar phosphotransferase activity; solute:cation symporter activity; substrate-specific transmembrane transporter activity; sugar:hydrogen symporter activity; transmembrane transporter activity; transporter activity
Process: carbohydrate transport; establishment of localization; phosphoenolpyruvate-dependent sugar phosphotransferase system; transport

References
PMID 9278503, PMID 15919996, PMID 16738553, PMID 8905232, PMID 3056518, PMID 3284790